purine nucleotides de novo biosynthesis II

Organism: Homo sapiens
Source: HumanCyc (Pathway Commons 12) PWY-841

Steps in order:

Reaction 1: 5-phospho-alpha-D-ribose 1-diphosphate + L-glutamine + H2O → 5-phospho-beta-D-ribosyl-amine + L-glutamate + diphosphate
gln + 5-phospho-alpha-D-ribose 1-diphosphate + H2O → diphosphate + glt + 5-phospho-beta-D-ribosyl-amine
Takes place in: cytosol
Catalysed by: ATase (PPAT) | amidophosphoribosyltransferase precursor (EC 2.4.2.14)
Followed by: step 2

Reaction 2: ATP + 5-phospho-beta-D-ribosyl-amine + glycine → ADP + 5-phospho-ribosyl-glycineamide + phosphate + H+
ATP + gly + 5-phospho-beta-D-ribosyl-amine → 5-phospho-ribosyl-glycineamide + ADP + phosphate + H+
Takes place in: cytosol
Catalysed by: GART [cytoplasm] (EC 6.3.4.13)
Where:
  gly = glycine
  5-phospho-ribosyl-glycineamide = N(1)-(5-phospho-D-ribosyl)glycinamide
Followed by: step 3

Reaction 3: 5-phospho-ribosyl-glycineamide + 10-formyl-tetrahydrofolate → 5'-phosphoribosyl-N-formylglycineamide + tetrahydrofolate + H+
Trifunctional polypeptide; has phosphoribosylaminoimidazole synthetase, phosphoribosylglycinamide formyltransferase and synthetase activity; required for de novo purine biosynthesis. Summary: The protein encoded by this gene is a trifunctional polypeptide. It has phosphoribosylglycinamide formyltransferase, phosphoribosylglycinamide synthetase, phosphoribosylaminoimidazole synthetase activity which is required for de novo purine biosynthesis. This enzyme is highly conserved in vertebrates. Alternative splicing of this gene results in two transcript variants encoding different isoforms. (PMID 11125071)
10-formyl-tetrahydrofolate + 5-phospho-ribosyl-glycineamide → 5'-phosphoribosyl-N-formylglycineamide + tetrahydrofolate + H+
Takes place in: cytosol
Catalysed by: GART [cytoplasm] (EC 2.1.2.2)
Where:
  5'-phosphoribosyl-N-formylglycineamide = N(2)-formyl-N(1)-(5-phospho-D-ribosyl)glycinamide
References, PMID: 12450384, 10830953, 2050105, 9328467, 9224613, 2147474, 6232198, 2183217
Followed by: step 4

Reaction 4: ATP + 5'-phosphoribosyl-N-formylglycineamide + L-glutamine + H2O → L-glutamate + ADP + 5-phosphoribosyl-N-formylglycineamidine + phosphate + H+
ATP + H2O + 5'-phosphoribosyl-N-formylglycineamide + gln → 5-phosphoribosyl-N-formylglycineamidine + glt + ADP + H+ + phosphate
Takes place in: cytosol
Catalysed by: FGAMS (PFAS) [cytoplasm] (EC 6.3.5.3)
Where:
  5-phosphoribosyl-N-formylglycineamidine = 2-formamido-N(1)-(5-phospho-D-ribosyl)acetamidine
Followed by: step 5

Reaction 5: ATP + 5-phosphoribosyl-N-formylglycineamidine → ADP + 5-amino-1-(5-phospho-D-ribosyl)imidazole + phosphate + H+
5-phosphoribosyl-N-formylglycineamidine + ATP → 5-amino-1-(5-phospho-D-ribosyl)imidazole + ADP + phosphate + H+
Takes place in: cytosol
Catalysed by: GART [cytoplasm] (EC 6.3.3.1)
Where:
  5-amino-1-(5-phospho-D-ribosyl)imidazole = 5-amino-1-(5-phospho-beta-D-ribosyl)imidazole
Followed by: step 6

Reaction 6: 5-amino-1-(5-phospho-D-ribosyl)imidazole + CO2 → 5-amino-1-(5-phospho-D-ribosyl)imidazole-4-carboxylate + 2 H+
Bifunctional polypeptide; has SAICAR synthetase and AIR carboxylase activities, required for purine biosynthesis (PMID 11125071)
5-amino-1-(5-phospho-D-ribosyl)imidazole + CO2 → 5-amino-1-(5-phospho-D-ribosyl)imidazole-4-carboxylate + 2 H+
Takes place in: cytosol
Catalysed by: AIRC (PAICS) [cytoplasm] (EC 4.1.1.21)
References, PMID: 8106516, 2004782, 2253271
Followed by: step 7

Reaction 7: ATP + 5-amino-1-(5-phospho-D-ribosyl)imidazole-4-carboxylate + L-aspartate → ADP + 5'-phosphoribosyl-4-(N-succinocarboxamide)-5-aminoimidazole + phosphate + H+
5-amino-1-(5-phospho-D-ribosyl)imidazole-4-carboxylate + ATP + asp → ADP + H+ + phosphate + 5'-phosphoribosyl-4-(N-succinocarboxamide)-5-aminoimidazole
Takes place in: cytosol
Catalysed by: AIRC (PAICS) [cytoplasm] (EC 6.3.2.6)
Followed by: step 8

Reaction 8: 5'-phosphoribosyl-4-(N-succinocarboxamide)-5-aminoimidazole → fumarate + aminoimidazole carboxamide ribonucleotide
5'-phosphoribosyl-4-(N-succinocarboxamide)-5-aminoimidazole → fumarate + aminoimidazole carboxamide ribonucleotide
Takes place in: cytosol
Catalysed by: ASL (ADSL) (EC 4.3.2.2)
Where:
  aminoimidazole carboxamide ribonucleotide = AICA ribonucleotide
Followed by: step 9

Reaction 9: aminoimidazole carboxamide ribonucleotide + 10-formyl-tetrahydrofolate → phosphoribosyl-formamido-carboxamide + tetrahydrofolate
10-formyl-tetrahydrofolate + aminoimidazole carboxamide ribonucleotide → tetrahydrofolate + phosphoribosyl-formamido-carboxamide
Takes place in: cytosol
Catalysed by: ATIC (EC 2.1.2.3)
Where:
  phosphoribosyl-formamido-carboxamide = 5-formamido-1-(5-phospho-D-ribosyl)imidazole-4-carboxamide
Followed by: step 10

Reaction 10: phosphoribosyl-formamido-carboxamide → IMP + H2O
Bifunctional polypeptide; has 5-aminoimidazole-4-carboxamide ribonucleotide formyltransferase and IMP cyclohydrolase activities, functions in de novo purine biosynthesis (PMID 11125071)
phosphoribosyl-formamido-carboxamide → IMP + H2O
Takes place in: cytosol
Catalysed by: ATIC (EC 3.5.4.10)
References, PMID: 9378707, 8867801, 11948179, 8567683
Followed by: step 11, step 13

Reaction 11: L-aspartate + IMP + GTP → adenylo-succinate + GDP + phosphate + 2 H+
IMP + asp + GTP → adenylo-succinate + 2 H+ + phosphate + GDP
Takes place in: cytosol
Catalysed by: adenylosuccinate synthetase | AdSS 1 (ADSS1) | AdSS 2 (ADSS2) (EC 6.3.4.4)
Where:
  adenylo-succinate = N(6)-(1,2-dicarboxyethyl)-AMP
Followed by: step 12

Reaction 12: adenylo-succinate → fumarate + AMP
adenylo-succinate → fumarate + AMP
Takes place in: cytosol
Catalysed by: ASL (ADSL) (EC 4.3.2.2)

Reaction 13: IMP + NAD+ + H2O → XMP + NADH + H+
IMP + H2O + NAD+ → XMP + NADH + H+
Takes place in: cytosol
Catalysed by: IMPD 1; inhibited by mizoribine 5'-monophosphate | inosine 5' monophosphate dehydrogenase 2 | IMPD 2 (EC 1.1.1.205)
Where:
  XMP = 5'-xanthylic acid
  IMPD 1 = complex of 4 IMPD 1 (IMPDH1)
  IMPD 2 = complex of 4 IMPD 2 (IMPDH2)
References, PMID: 7763314, 2902093
Followed by: step 14

Reaction 14: XMP + L-glutamine + ATP + H2O → L-glutamate + GMP + AMP + diphosphate + 2 H+
XMP + ATP + H2O + gln → diphosphate + glt + 2 H+ + AMP + GMP
Takes place in: cytosol
Catalysed by: GMP synthase [glutamine-hydrolyzing] (GMPS) (EC 6.3.5.2)

Participating genes (14): ADSL, ADSS1, ADSS2, ATIC, GART, GMPS, IMPDH1, IMPDH2, PAICS, PFAS, PPAT, adenylosuccinate synthetase, amidophosphoribosyltransferase precursor, inosine 5' monophosphate dehydrogenase 2